Reaction: H2O + 3-[(Phenylacetyl)glycyl]oxybenzoic acid <-> 3-Hydroxybenzoate + Phenylacetylglycine (SABIO-RK)
MetaNetX Reaction: MNXR132893

Enterobacter cloacae: beta-lactamase (EC 3.5.2.6), ampC (P05364). Source: Kinetics of turnover of cefotaxime by the Enterobacter cloacae P99 and GCl beta-lactamases: two free enzyme forms of the P99 beta-lactamase detected by a combination of pre- and post-steady state kinetics (PMID 14992604).
  - 3-[(Phenylacetyl)glycyl]oxybenzoic acid + H2O => 3-Hydroxybenzoate + Phenylacetylglycine; rate law Michaelis-Menten; pH 7.5, 25 °C; kcat/Km(3-[(Phenylacetyl)glycyl]oxybenzoic acid) 5.4e+05 M^-1 s^-1, kcat 125 s^-1, Km(3-[(Phenylacetyl)glycyl]oxybenzoic acid) 0.00023 M
  - H2O + 3-[(Phenylacetyl)glycyl]oxybenzoic acid => Phenylacetylglycine + 3-Hydroxybenzoate